Mechanisms underlying TAX-mediated neuroprotection against AD or CAA
New Perspectives of Taxifolin in Neurodegenerative Diseases. Rong Yang, et al. Curr Neuropharmacol. 2023 Aug 15;21(10). PMC10556370, F3

Potential mechanisms underlying TAX-mediated neuroprotection against AD or CAA. In AD, TAX conferred neuroprotection via decreasing the level of cPLA2 to reduce the synthesis of PGE2, inhibiting neuroinflammation, suppressing the activation of APOE and ERK1/2 signaling to decrease Aβ production, up-regulating SIRT1 expression to inhibit Aβ-induced JAK-2/STAT3 pathway activation, and then decreasing BACE1 expression to ultimately inhibit Aβ aggregation in neurons. In CAA, TAX promoted the breakdown of Aβ, inhibited Aβ oligomer formation, cleared Aβ from the brain to the circulation, and restored the cerebral blood flow (CBF) and cerebrovascular reactivity (CVR)

Possible Homo sapiens genes, matched automatically to the figure's text: SIRT1, APP, APOE, BACE1
